Organism: Acidovorax sp. (strain JS42)

Member: 2-dehydro-3-deoxyphosphooctonate aldolase, gene kdsA (Ajs_0999), UniProt A1W4R2, EC 2.5.1.55
  D-arabinose 5-phosphate + phosphoenolpyruvate + H2O = 3-deoxy-alpha-D-manno-2-octulosonate-8-phosphate + phosphate [RHEA:14053]
  Location: Cytoplasm
  Evidence for the pathway: by sequence model
Member: 3-deoxy-manno-octulosonate cytidylyltransferase, gene kdsB (Ajs_2307), UniProt A1W894, EC 2.7.7.38
  3-deoxy-alpha-D-manno-oct-2-ulosonate + CTP = CMP-3-deoxy-beta-D-manno-octulosonate + diphosphate [RHEA:23448]
  Location: Cytoplasm
  Evidence for the pathway: by sequence model

Pathway: lipopolysaccharide biosynthesis (bacterial outer membrane biogenesis) in Acidovorax sp. (strain JS42).
